Eplerenone Action Pathway (SMP0122731)

Organism: Homo sapiens
Category: Metabolite Pathway / Drug Action

Summary:
Eplerenone is an oral drug used to treat conditions such as hypertension and congestive heart failure. Its main target is the collecting duct of the nephron. In the principal cells of the collecting duct, sodium and water reabsorption occur, along with potassium excretion. The sodium channel (ENaC) transports Na+ from the tubule lumen into the principal cells, then the NA+/K+ ATPase pumps the Na+ into the interstitium where it reabsorbed into the blood. K+ ions are pumped into the principal cell from the interstitium via the Na+/K+ ATPase, then the K+ channel transports K+ from the cell into the lumen where it is excreted in urine. Water reabsorption is linked to Na+ reabsorption and occurs via the aquaporins. Aldosterone is released from the adrenal cortex of the kidney and acts on the nephrons in the adrenal medulla. Aldosterone binds to mineralocorticoid receptors in the cytosol of the principal cells in the collecting duct. The mineralocorticoid receptors undergo dimerization and activation and move into the nucleus where they undergo transcription. Protein is then synthesized in the cytosol. This effect on gene transcription leads to an upregulation of sodium channels in the apical membrane and Na+/K+ ATPase in the basolateral membrane, aiding an increase in Na+ and water reabsorption and K+ excretion. Eplerenone binds to the mineralocorticoid receptors in the cytosol and blocks aldosterone binding. This prevents the aldosterone effects on gene transcription, therefore, there is a decrease in Na+ channels and Na+/K+ ATPase in the membrane. Sodium reabsorption decreases, the concentration of Na+ in the lumen becomes high and as a result, water reabsorption also decreases. The effects on Na+/K+ ATPase results in reduced K+ excretion. This effect of eplerenone is important for treating conditions like hypertension because the increased water excretion in urine leads to decreased blood plasma volume, lowering blood pressure. Eplerenone may also have the same effect on Na+ and water reabsorption in the late distal convoluted tubule. Side effects of taking eplerenone include hyperkalemia, hypertriglyceridemia, flu like symptoms, mastodynia, fatigue, abnormal vaginal bleeding, gynecomastia, headache, dizziness, diarrhea, abdominal pain, cough, angina, myocardial infarction.

Proteins:
Aquaporin-2 (AQP2, P41181); Aquaporin-3 (AQP3, Q92482); Sodium/potassium-transporting ATPase subunit gamma (FXYD2, P54710); Potassium channel subfamily K member 1 (KCNK1, O00180); Mineralocorticoid receptor (NR3C2, P08235); Sodium/potassium-transporting ATPase subunit alpha-4 (ATP1A4, Q13733); Sodium/potassium-transporting ATPase subunit alpha-3 (ATP1A3, P13637); Sodium/potassium-transporting ATPase subunit beta-1 (ATP1B1, P05026); Sodium/potassium-transporting ATPase subunit alpha-2 (ATP1A2, P50993); Sodium/potassium-transporting ATPase subunit alpha-1 (ATP1A1, P05023); Sodium/potassium-transporting ATPase subunit beta-2 (ATP1B2, P14415); Sodium/potassium-transporting ATPase subunit beta-3 (ATP1B3, P54709); ATPase, (Na+)/K+ transporting, beta 4 polypeptide

Genes in the diagram:
SCNN1G, SCNN1A, SCNN1B, SCNN1D

Compounds and other labels in the diagram:
Aldosterone; Eplerenone; Potassium; Protein; Sodium; Water

References:
PMID 8278374, PMID 8023962, PMID 9654208, PMID 7490094, PMID 7762608, PMID 9813171, PMID 7499195, PMID 16423824, PMID 19520916, PMID 12107247, PMID 9048343